SNRPA1 (Homo sapiens): relations recorded in Comparative Toxicogenomics Database
Gene-to-gene relations here were derived automatically, often by joining two papers through a shared chemical. They need not mean that one gene acts on the other.

SNRPA1 has its expression controlled by NOG [PMID 27188386].
SNRPA1 has its state changed by ABCB1 [PMID 25728017, 28903495]; ALAD [PMID 16341691, 19515364, 20510440, 28903495, 30025905, 30081045]; ALDH2 [PMID 28212632, 28903495]; AQP7 [PMID 11972053, 32406909]; AQP9 [PMID 11972053, 19341753, 32406909]; AS3MT [PMID 28537708, 32406909]; BACH1 [PMID 28903495, 36096218]; CTSL [PMID 23968587, 32406909]; GCLM [PMID 25728017, 28903495]; GSTO1 [PMID 16930657, 32406909]; GSTT1 [PMID 25728017, 28903495]; HECTD4 [PMID 28212632, 28903495]; MT2A [PMID 22005883, 28903495]; MYL2 [PMID 28212632, 28903495]; OGA; PNP [PMID 12928150, 19248796, 32406909]; SLC11A2 [PMID 25483413, 28903495]; SLC4A7 [PMID 17687451, 28903495]; SLCO1B1 [PMID 16479312, 32406909]; STIM1 [PMID 24953315, 28903495]; TRPC1 [PMID 24953315, 28903495]; VDR [PMID 19515364, 20692022, 23433214, 28903495].
SNRPA1 is affected by (-)-demecolcine [PMID 23649840]; 2,2',4,4'-Tetrabromodiphenyl ether [PMID 19095052, 31675489]; Copper [PMID 20971185]; Enterolactone [PMID 19167446]; FR900359 [PMID 37730182]; Resveratrol [PMID 19167446]; Vincristine [PMID 23649840]; arsenite(3-) [PMID 32406909]; benzo[a]pyrene [PMID 22316170]; benzo[a]pyrene diol epoxide I [PMID 20018196, 20382639]; bisphenol A [PMID 31675489, 33670352, 37567409]; caffeine [PMID 35688186]; coumestrol [PMID 19167446]; decabromodiphenyl ether [PMID 31675489]; dicrotophos [PMID 28302478]; dorsomorphin [PMID 27188386]; enzyme inhibitor [PMID 23301498]; ethanol [PMID 23378141]; ethyl methanesulfonate [PMID 23649840]; folic acid [PMID 23378141]; formaldehyde [PMID 20655997]; irinotecan [PMID 18927307]; ivermectin [PMID 32959892]; lead(0) [PMID 28903495]; perfluorooctanoic acid [PMID 26879310].
SNRPA1 is affected by piroxicam [PMID 21858171]; ribonucleotide; trichostatin A [PMID 24935251, 26272509, 27188386]; valproic acid [PMID 23179753, 29154799].
SNRPA1 is in a complex with G3BP1.